Roles of kynurenine pathway metabolites, pantethine and Alpha-lipoic acid in glycolysis and TCA cycle
Natural Molecules and Neuroprotection: Kynurenic Acid, Pantethine and α-Lipoic Acid. Fanni Tóth, et al. Int J Mol Sci. 2021 Jan;22(1):403. PMC7795784, Figure 2

The roles of kynurenine pathway metabolites, pantethine and α-lipoic acid in glycolysis and TCA cycle. PDH is the link between glycolysis and the TCA cycle. α-lipoic acid functions as a cofactor for pyruvate dehydrogenase. The kynurenine pathway of TRP metabolism ultimately leads to the formation of NAD+, which will be reduced to NADH. Pantethine is a precursor in the formation of CoA, which functions as an acetyl carrier. It transfers acetyl groups from pyruvate to oxaloacetate, initiating the TCA cycle. Abbreviations: TRP: tryptophan; KYNA: kynurenic acid; QUIN: quinolinic acid; NAD+: nicotinamide adenine dinucleotide; CoA: coenzyme A; TCA: tricarboxylic acid; PDH: pyruvate dehydrogenase.

Text mining of the figure suggests these Homo sapiens genes: DLAT, DLD, PDHA1, PDHA2, PDHB, PDHX, TYRP1
